TRBV8-2 (Homo sapiens): relations recorded in Comparative Toxicogenomics Database

TRBV8-2 is affected by S-(1,2-dichlorovinyl)-L-cysteine [PMID 35811015].